Lasalocid biosynthetic gene cluster (DoBISCUIT)

strain ATCC 31180

Genes, in cluster order
- Lasal2_00010 (Lasal2_00010, FM173265 1129-317, -): 
- Lasal2_00020 (Lasal2_00020, FM173265 2379-1471, -): 
- Lasal2_00030 (Lasal2_00030, FM173265 3312-2632, -): 
- Lasal2_00040 (Lasal2_00040, FM173265 5002-3605, -): 
- Lasal2_00050 (Lasal2_00050, FM173265 5479-6051, +): 
- Lasal2_00060 (Lasal2_00060, FM173265 7269-6061, -): 
- Lasal2_00070 (Lasal2_00070, FM173265 7375-7788, +): 
- Lasal2_00080 (Lasal2_00080, FM173265 7898-9088, +): 
- Lasal2_00090 (FM173265 9094-9519, +): putative acyltransferase(fragment). 5.1 general function
  note: ORF09; 3-oxoacyl-(acyl-carrier-protein) synthase III, fragment
  PMID 19025863: Analysis of specific mutants in the lasalocid gene cluster: evidence for enzymatic catalysis of a disfavoured polyether ring closure. (Chembiochem. , 2008) Curator's comment: S. lasaliensis ATCC31180におけるLasalocid生合成gene clusterの報告。 orf9: gene fragment homolog: putative 3-oxoacyl-[acyl-carrier-protein]_Streptomyces sp. KO-3988 このORFとorf7,orf8はpseudogenesをエンコードすると推測された。 --- このclusterの配列は、GenBankではNRRL3382Rと登録されている。 orf9にはUniProt entryの割り当てがない。 Related Reference ACC B6ZK56 NITE Lasal_00050 PmId PMID 19129623: Identification of a gene cluster of polyether antibiotic lasalocid from Streptomyces lasaliensis. (Biosci Biotechnol Biochem. , 2009) Curator's comment: GenBank,Uniprotでは、ATCC31180と登録されている。 S. lasaliensis ATCC35851におけるLasalocid生合成gene clusterの報告。 lsd3: Ethylmalonyl-CoA biosynthesis homolog: putative 3-oxoacyl-[acyl-carrier-protein]_Streptomyces sp. KO-3988 詳細な機能はわかっていないと明記されている。 --- lsd3は全長342 a.a. orf9は全長141 a.a. orf9は、lsd3のC末端側と100%一致。この領域は[IPR013747] 3-Oxoacyl-[acyl-carrier-protein (ACP)] synthase III C-terminal (Domain)がヒットする。 ACC P68795 PmId PMID 11959561: Purification, characterization, and identification of novel inhibitors of the beta-ketoacyl-acyl carrier protein synthase III (FabH) from Staphylococcus aureus. (Antimicrob Agents Chemother. , 2002) Curator's comment: Staphylococcus aureus_fabH 3-oxoacyl-[acyl-carrier-protein] synthase 3 全長313a.a. fabHの遺伝子をクローニングしてE. coliでN末にHis-tagを付けて過剰発現させて精製し、諸性質を調べている。FabHはhomodimeric structureで、malonyl-ACPに対してのKm
- las1 (Lasal2_00100, FM173265 10287-9538, -): putative type II thioesterase. type II thioesterase; 1.4 Other
  PMID 19025863: Analysis of specific mutants in the lasalocid gene cluster: evidence for enzymatic catalysis of a disfavoured polyether ring closure. (Chembiochem. , 2008) Curator's comment: GenBank,Uniprotでは、NRRL3382Rと登録されている。 S. lasaliensis ATCC31180におけるLasalocid生合成gene clusterの報告。 las1: type II thioesterase homology: thioesterase(PteH)_S.avermitilis MA-4680 このORFは遺伝子クラスターに含まれるmodular-PKSの典型的なdiscrete thioesterase(TEII)をコードするとしている。また、las1は必須ではないがmis-acetylateされたPKSの活性部位を加水分解するactivating roleを担うと推測された。 機能解析はされていない。 Related Reference ACC B6ZK57 NITE Lasal_00060 PmId PMID 19129623: Identification of a gene cluster of polyether antibiotic lasalocid from Streptomyces lasaliensis. (Biosci Biotechnol Biochem. , 2009) Curator's comment: GenBank,Uniprotでは、ATCC31180と登録されている。 S. lasaliensis ATCC35851におけるLasalocid生合成gene clusterの報告。 lsd4: polyketide biosynthesis homolog: thioesterase(MonAX)_S.cinnamonensis 機能解析はされていない。 ACC Q7BUF9 NITE Rifam_00540 PmId PMID 19103602: Structure and functional analysis of RifR, the type II thioesterase from the rifamycin biosynthetic pathway. (J Biol Chem. , 2009) Curator's comment: Amycolatopsis mediterranei RifR_rifR PKSDB:type II thioesterase_rifR rifamycinの生合成gene -- [PMID: 19103602] orf12=rifR RifRは、acyl-CoAsよりもacyl carrier domainのphosphopantetheinyl armからのacyl unitsを加水分解する(Steady-state kinetics)。 helical lidの運動が、RifR active siteへの基質のアクセスを調節する(立体構造解析)。 RifRがCoA基質よりACP基質への反応を好むことは、type II thioesteraseがcarrier domainsから異常unitsを除くようなhousekeeping function
- las2 (Lasal2_00110, FM173265 12046-10490, -): putative drug resistance transporter. 4.3 transport
  note: 77 permeases of the major facilitator superfamily
  PMID 19025863: Analysis of specific mutants in the lasalocid gene cluster: evidence for enzymatic catalysis of a disfavoured polyether ring closure. (Chembiochem. , 2008) Curator's comment: GenBank,Uniprotでは、NRRL3382Rと登録されている。 S. lasaliensis ATCC31180におけるLasalocid生合成gene clusterの報告。 las2: resistance protein homolog: putative monensin resistance protein(MonT)_S. cinnamonensis このORFはputative transporterをエンコードすると推測された。機能解析はされていない。 Related Reference ACC B6ZK58 NITE Lasal_00070 PmId PMID 19129623: Identification of a gene cluster of polyether antibiotic lasalocid from Streptomyces lasaliensis. (Biosci Biotechnol Biochem. , 2009) Curator's comment: GenBank,Uniprotでは、ATCC31180と登録されている。 S. lasaliensis ATCC35851におけるLasalocid生合成gene clusterの報告。 lsd5: self resistance homolog: putative monensin resistance protein(MonT)_S.cinnamonensisi 機能解析はされていない。 ACC O52557 NITE Rifam_00370 PmId PMID 17351715: RifP; a membrane protein involved in rifamycin export in Amycolatopsis mediterranei. (Biotechnol Lett. , 2007) Curator's comment: Amycolatopsis mediterranei RifP_rifP PKSDB:rifamycin resistance transporter_rifP rifamycin 生合成遺伝子 rifP geneの発現停止株では細胞外のrifamycin Bが70%減少し、RifPに期待される53kDaタンパクも膜分画にみられない。 2D構造解析から、Drug:H+ antiporter familyに属することが示された。
- las3 (Lasal2_00120, FM173265 12178-12663, +): hypothetical protein. 5.4 hypothetical protein
  PMID 19025863: Analysis of specific mutants in the lasalocid gene cluster: evidence for enzymatic catalysis of a disfavoured polyether ring closure. (Chembiochem. , 2008) Curator's comment: GenBank,Uniprotでは、NRRL3382Rと登録されている。 S. lasaliensis ATCC31180におけるLasalocid生合成gene clusterの報告。 las3: transcription regulator homology: hypothetical protein SCO3632_S. coelicolor A3(2) このORFはputative transcription regulatorをエンコードすると推測された。機能解析はされていない。 Related Reference ACC B6ZK59 NITE Lasal_00080 PmId PMID 19129623: Identification of a gene cluster of polyether antibiotic lasalocid from Streptomyces lasaliensis. (Biosci Biotechnol Biochem. , 2009) Curator's comment: GenBank,Uniprotでは、ATCC31180と登録されている。 S. lasaliensis ATCC35851におけるLasalocid生合成gene clusterの報告。 lsd6: none homology: hypothetical protein SCO3632_S.coelicolor A3(2) 機能解析はされていない。
- las4 (Lasal2_00130, FM173265 13216-15954, +): putative LuxR family transcriptional regulator. 4.1 transcriptional regulator
  PMID 19025863: Analysis of specific mutants in the lasalocid gene cluster: evidence for enzymatic catalysis of a disfavoured polyether ring closure. (Chembiochem. , 2008) Curator's comment: GenBank,Uniprotでは、NRRL3382Rと登録されている。 S. lasaliensis ATCC31180におけるLasalocid生合成gene clusterの報告。 las4: LuxR family regulator homolog: LuxR family transcriptional regulator_S.avermitilis MA-4680 このORFはputative transcription regulator(belong to LuxR family)をエンコードすると推測された。機能解析はされていない。 Related Reference ACC B6ZK61 NITE Lasal_00100 PmId PMID 19129623: Identification of a gene cluster of polyether antibiotic lasalocid from Streptomyces lasaliensis. (Biosci Biotechnol Biochem. , 2009) Curator's comment: GenBank,Uniprotでは、ATCC31180と登録されている。 S. lasaliensis ATCC35851におけるLasalocid生合成gene clusterの報告。 lsd8: regulation homolog: LuxR family transcriptional regulator_S.avermitilis MA-4680 lsd8はlasalocid 生合成遺伝子クラスタ-に存在する2つの転写因子のうちの一つ。機能解析はされていない。 ACC Q9S0N8 NITE Aver_00010 PmId PMID 10449723: Organization of the biosynthetic gene cluster for the polyketide anthelmintic macrolide avermectin in Streptomyces avermitilis. (Proc Natl Acad Sci U S A. , 1999) PMID 19148632: Characterization of a regulatory gene, aveR, for the biosynthesis of avermectin in Streptomyces avermitilis. (Appl Microbiol Biotechnol. , 2009) PMID 20012992: The pathway-specific regulator AveR from Streptomyces avermitilis positively regulates avermectin production while it negatively affects oligomycin biosynthesis. (Mol Genet Genomics. , 201
- las5 (Lasal2_00140, FM173265 15965-17329, +): putative crotonyl-CoA reductase. ethylmalonyl-CoA; 2.1 modification addition of extender units; EC 1.3.1.-
  note: NADPH:quinone reductase and related Zn-dependent oxidoreductases
  PMID 19025863: Analysis of specific mutants in the lasalocid gene cluster: evidence for enzymatic catalysis of a disfavoured polyether ring closure. (Chembiochem. , 2008) Curator's comment: GenBank,Uniprotでは、NRRL3382Rと登録されている。 S. lasaliensis ATCC31180におけるLasalocid生合成gene clusterの報告。 las5: ethylmalonyl CoA synthase homolog: PlmT7_Streptomyces sp. HK803 このORFとlas6は、crotonyl-CoA reductaseと3-hydroxyacyl CoA dehydrogenaseをエンコードすると推測。両ORFは、PKSのためのunusual butyrate unitsの原料であるethylmalonyl CoAの供給に関与しそうだと推測している。 Related Reference ACC B6ZK62 NITE Lasal_00110 PmId PMID 19129623: Identification of a gene cluster of polyether antibiotic lasalocid from Streptomyces lasaliensis. (Biosci Biotechnol Biochem. , 2009) Curator's comment: GenBank,Uniprotでは、ATCC31180と登録されている。 S.lasaliensis ATCC35851におけるLasalocid生合成gene clusterの報告。 lsd9: ethylmalonyl-CoA biosynthesis homolog: PlmT7_streptomyces sp. HK803 crotonyl-CoA reductaseは、lasalocid poryketide骨格の必須伸張ユニットであるethylmalonyl-CoAを提供するkey酵素。最近の研究では、crotonyl-CoA reductaseは、直接ethylmalonyl-CoA を提供するためにcrotoconyl-CoAの還元とカルボキシル化を行うことがわかっているとの記述有り。 ACC Q53865 PmId PMID 8521864: Purification of crotonyl-CoA reductase from Streptomyces collinus and cloning, sequencing and expression of the corresponding gene in Escherichia coli. (Eur J Biochem. , 1995) Curator's comment: Streptomyces collinus_ccr Crotonyl CoA reductase 分子量からおそらくhomodimerで機能していると考えられる。 E.coliでcloning、発現、精製し、活性をみている。crotonyl-CoAとenoyl-CoA(C4)には高い基質特異性を見せるが、enoyl-CoA thioester, acryloyl-CoAのような短鎖
- las6 (Lasal2_00150, FM173265 19180-17453, -): putative 3-hydroxyacyl-CoA dehydrogenase putative beta-keto-reductase. ethylmalonyl-CoA; 2.1 modification addition of extender units
- lasAI (Lasal2_00160, FM173265 19470-34430, +): polyketide synthase. 1.1 PKS
  note: polyketide synthase modules and related proteins
  modules and substrates: 0 malonyl-CoA; 1 ethylmalonyl-CoA; 2 malonyl-CoA
  domain order (lower case is inactive): KSQ - AT - ACP - KS - AT - DH - KR - ACP - KS - AT - DH - ER - KR - ACP
  PMID 19025863: Analysis of specific mutants in the lasalocid gene cluster: evidence for enzymatic catalysis of a disfavoured polyether ring closure. (Chembiochem. , 2008) Curator's comment: GenBank,Uniprotでは、NRRL3382Rと登録されている。 S. lasaliensis ATCC31180におけるLasalocid生合成gene clusterの報告。 lasAI: polyketide synthase KS, AT, ACP, KS, AT DH, KR, ACP, KS, AT, DH, ER, KR, ACP homolog:ChlA1_S. antibioticus KSQを含むdecarboxylative loading moduleである。 LM(KSQ, AT, ACP) module1(KS, AT, DH, KR, ACP) module2(KS, AT, DH, ER, KR, ACP) Related Reference ACC B6ZK64 NITE Lasal_00130 PmId PMID 19129623: Identification of a gene cluster of polyether antibiotic lasalocid from Streptomyces lasaliensis. (Biosci Biotechnol Biochem. , 2009) Curator's comment: GenBank,Uniprotでは、ATCC31180と登録されている。 S. lasaliensis ATCC35851におけるLasalocid生合成gene clusterの報告。 lsd11: polyketide biosynthesis, modules LM,1,2 LM(KSQ, AT, ACP) module1(KS, AT, DH, KR, ACP) module2(KS, AT, DH, ER, KR, ACP)
- lasAII (Lasal2_00170, FM173265 34479-50888, +): polyketide synthase. 1.1 PKS
  note: polyketide synthase modules and related proteins
  modules and substrates: 3 ethylmalonyl-CoA; 4 methylmalonyl-CoA; 5 ethylmalonyl-CoA
  domain order (lower case is inactive): KS - AT - DH - KR - ACP - KS - AT - DH - ER - KR - ACP - KS - AT - KR - ACP
  PMID 19025863: Analysis of specific mutants in the lasalocid gene cluster: evidence for enzymatic catalysis of a disfavoured polyether ring closure. (Chembiochem. , 2008) Curator's comment: GenBank,Uniprotでは、NRRL3382Rと登録されている。 S. lasaliensis ATCC31180におけるLasalocid生合成gene clusterの報告。 lasAII: polyketide synthase KS, AT, DH, KR, ACP, KS, AT, DH, ER, KR, ACP, KS, AT, KR, ACP module3(KS, AT, DH, KR, ACP) module4(KS, AT, DH, ER, KR, ACP) module5(KS, AT, KR, ACP) Related Reference ACC B6ZK65 NITE Lasal_00140 PmId PMID 19129623: Identification of a gene cluster of polyether antibiotic lasalocid from Streptomyces lasaliensis. (Biosci Biotechnol Biochem. , 2009) Curator's comment: GenBank,Uniprotでは、ATCC31180と登録されている。 S. lasaliensis ATCC35851におけるLasalocid生合成gene clusterの報告。 lsd12: polyketide biosynthesis, modules 3,4,5 module3(KS, AT, DH, KR, ACP) module4(KS, AT, DH, ER, KR, ACP) module5(KS, AT, KR, ACP)
- lasAIII (Lasal2_00180, FM173265 50932-54258, +): polyketide synthase. 1.1 PKS
  note: polyketide synthase modules and related proteins
  modules and substrates: 6 methylmalonyl-CoA
  domain order (lower case is inactive): KS - AT - ACP
  PMID 19025863: Analysis of specific mutants in the lasalocid gene cluster: evidence for enzymatic catalysis of a disfavoured polyether ring closure. (Chembiochem. , 2008) Curator's comment: GenBank,Uniprotでは、NRRL3382Rと登録されている。 S. lasaliensis ATCC31180におけるLasalocid生合成gene clusterの報告。 lasAIII: polyketide synthase KS, AT, ACP module6(KS, AT, ACP) Related Reference ACC B6ZK66 NITE Lasal_00150 PmId PMID 19129623: Identification of a gene cluster of polyether antibiotic lasalocid from Streptomyces lasaliensis. (Biosci Biotechnol Biochem. , 2009) Curator's comment: GenBank,Uniprotでは、ATCC31180と登録されている。 S. lasaliensis ATCC35851におけるLasalocid生合成gene clusterの報告。 lsd13: polyketide biosynthesis, module 6 module6(KS, AT, ACP)
- lasAIV (Lasal2_00190, FM173265 54322-59265, +): polyketide synthase. 1.1 PKS
  note: polyketide synthase modules and related proteins
  modules and substrates: 7 methylmalonyl-CoA
  domain order (lower case is inactive): KS - AT - KR - ACP
  PMID 19025863: Analysis of specific mutants in the lasalocid gene cluster: evidence for enzymatic catalysis of a disfavoured polyether ring closure. (Chembiochem. , 2008) Curator's comment: GenBank,Uniprotでは、NRRL3382Rと登録されている。 S. lasaliensis ATCC31180におけるLasalocid生合成gene clusterの報告。 lasAIV: polyketide synthase KS, AT, KR, ACP module7(KS, AT, KR, ACP) Related Reference ACC B6ZK67 NITE Lasal_00160 PmId PMID 19129623: Identification of a gene cluster of polyether antibiotic lasalocid from Streptomyces lasaliensis. (Biosci Biotechnol Biochem. , 2009) Curator's comment: GenBank,Uniprotでは、ATCC31180と登録されている。 S. lasaliensis ATCC35851におけるLasalocid生合成gene clusterの報告。 lsd14: polyketide biosynthesis, module 7 module7(KS, AT, KR, ACP)
- lasAV (Lasal2_00200, FM173265 59390-70429, +): polyketide synthase. 1.1 PKS
  note: polyketide synthase modules and related proteins
  modules and substrates: 8 malonyl-CoA; 9 malonyl-CoA
  domain order (lower case is inactive): KS - AT - DH - ER - KR - ACP - KS - AT - kr - ACP
  PMID 19025863: Analysis of specific mutants in the lasalocid gene cluster: evidence for enzymatic catalysis of a disfavoured polyether ring closure. (Chembiochem. , 2008) Curator's comment: GenBank,Uniprotでは、NRRL3382Rと登録されている。 S. lasaliensis ATCC31180におけるLasalocid生合成gene clusterの報告。 lasAV: polyketide synthase KS, AT, DH, ER, KR, ACP, KS, AT, ACP module9のKR domainはシーケンスのsignificant deletionがみられTyrが保存されていないためinactiveだとしている。 module8(KS, AT, DH, ER, KR, ACP) module9(KS, AT, kr, ACP) Related Reference ACC B5M9L2 NITE Lasal_00170 PmId PMID 19129623: Identification of a gene cluster of polyether antibiotic lasalocid from Streptomyces lasaliensis. (Biosci Biotechnol Biochem. , 2009) Curator's comment: GenBank,Uniprotでは、ATCC31180と登録されている。 S. lasaliensis ATCC35851におけるLasalocid生合成gene clusterの報告。 lsd15: polyketide biosynthesis, modules 8,9 module8(KS, AT, DH, ER, KR, ACP) module9(KS, AT, ACP) module9のKR domainは本文およびFig中に記述されていない。
- lasAVI (Lasal2_00210, FM173265 70541-76174, +): polyketide synthase. 1.1 PKS
  note: polyketide synthase modules and related proteins
  modules and substrates: 10 methylmalonyl-CoA
  domain order (lower case is inactive): KS - AT - dh - KR - ACP
  PMID 19025863: Analysis of specific mutants in the lasalocid gene cluster: evidence for enzymatic catalysis of a disfavoured polyether ring closure. (Chembiochem. , 2008) PMID 22025396: Insights into lasalocid A ring formation by chemical chain termination in vivo. (Angew Chem Int Ed Engl. , 2011) Curator's comment: GenBank,Uniprotでは、NRRL3382Rと登録されている。 --- [PMID:19025863](2008) S. lasaliensis ATCC31180におけるLasalocid生合成gene clusterの報告。 lasAVI: polyketide synthase KS, AT, DH, KR, ACP module10(KS, AT, DH, KR, ACP) Fig.1, scheme2で示したmodule10によって起こる二重結合はZ-olefinで示したが、このPKSのDH-KR domainはE-olefinを産生すると予測されていると述べている。 --- [PMID: 22025396](2011) carba(dethia) N-acetyl cysteamine esters 5a-c(実際に作用するのは加水分解されたactive biosynthetic probes 6a-c)を用いて、lasalocid A PKSから中間体をin vivoで放出させ、その誘導体を分離・解析している。 推定されたdienes 8a-cでの3-OH基保持から、LasVI(LasAVIの書き間違いと思われる)のPKS DHは芳香環の形成に関与しないと示唆される。これは遺伝子解析に基づくこれまでの提唱と一致する。 Related Reference ACC B6ZK69 NITE Lasal_00180 PmId PMID 19129623: Identification of a gene cluster of polyether antibiotic lasalocid from Streptomyces lasaliensis. (Biosci Biotechnol Biochem. , 2009) Curator's comment: GenBank,Uniprotでは、ATCC31180と登録されている。 S. lasaliensis ATCC35851におけるLasalocid生合成gene clusterの報告。 lsd16: polyketide biosynthesis, module 10 module10(KS, AT, dh, KR, ACP) module10のDH-KR domainはE-olefinを提供し、C2-C7の環化はほとんど起こらないと推測。DH10はactive siteを保存しているがinactiveでundehydrated productを産生するだろうと推定している。
- lasAVII (Lasal2_00220, FM173265 76171-80106, +): polyketide synthase. 1.1 PKS
  note: polyketide synthase modules and related proteins
  modules and substrates: 11 malonyl-CoA
  domain order (lower case is inactive): KS - AT - ACP - TE
  PMID 19025863: Analysis of specific mutants in the lasalocid gene cluster: evidence for enzymatic catalysis of a disfavoured polyether ring closure. (Chembiochem. , 2008) Curator's comment: GenBank,Uniprotでは、NRRL3382Rと登録されている。 S. lasaliensis ATCC31180におけるLasalocid生合成gene clusterの報告。 lasAVII: polyketide synthase KS, AT, ACP, TE integral C-terminal thioesteraseはマクロライドPKSのようにchain releaseを直接触媒すると推測している。 module11(KS, AT, ACP, TE) Related Reference ACC B6ZK70 NITE Lasal_00190 PmId PMID 19129623: Identification of a gene cluster of polyether antibiotic lasalocid from Streptomyces lasaliensis. (Biosci Biotechnol Biochem. , 2009) Curator's comment: GenBank,Uniprotでは、ATCC31180と登録されている。 S. lasaliensis ATCC35851におけるLasalocid生合成gene clusterの報告。 lsd17: polyketide biosynthesis, module 11 TE domainが存在することから、ポリケタイド鎖が切断された後ポリエーテル環形成が進行すると予想している。 module11(KS, AT, ACP, TE)
- las7 (Lasal2_00230, FM173265 80597-80229, -): hypothetical protein. 5.4 hypothetical protein
- lasC (Lasal2_00240, FM173265 80792-82210, +): epoxidase. 3.3 modification reduction
  PMID 19025863: Analysis of specific mutants in the lasalocid gene cluster: evidence for enzymatic catalysis of a disfavoured polyether ring closure. (Chembiochem. , 2008) PMID 22025396: Insights into lasalocid A ring formation by chemical chain termination in vivo. (Angew Chem Int Ed Engl. , 2011) Curator's comment: GenBank,Uniprotでは、NRRL3382Rと登録されている。 --- [PMID:19025863](2008) S. lasaliensis ATCC31180におけるLasalocid生合成gene clusterの報告。 lasC: epoxidase homolog: putative tetronomycin epoxidase_Streptomyces sp. NRRL 11266 以前解析されたpolyether clustersとの比較から、このORFは推測されたdiepoxide中間体を形成するための酸化的環化の開始を担うflavin-linked epoxidaseであると推定している。 lasCのin-frame deletionを行い、この株でlasalocid及びiso-lasalocidが合成出来なかったことからlasCがlasalocid生産に必須であることが示された。また、pre-lasalocid dieneもother lasalocidに関連した代謝も見つからなかった。 lasC complement実験の結果、lasalocidとiso-lasalocidがWTと同等の比率で確認出来たが収量が減少した(〜25%)。これはnegativeな証拠ではあるが、lasalocid生合成においてPKSからpre-lasalocid dieneが切り離される前にLasC, LasBが作用することが支持され、PKS結合dieneがLasC, LasBの基質であると推測された。 芳香環の形成のタイミングは特定出来なかったが、おそらくchain切り離し前、diepoxideの形成前に起こると予測された。 --- [PMID: 22025396](2011) carba(dethia) N-acetyl cysteamine esters 5a-c(実際に作用するのは加水分解されたactive biosynthetic probes 6a-c)を用いて、lasalocid A PKSから中間体をin vivoで放出させ、その誘導体を分離・解析している。 epoxidase LasCまたはepoxide hydrolase LasBの遺伝子欠失mutant株と、選ばれたACPでの点変異によるmutant株から分離された誘導体の結果から、epoxidationは酵素が結合した基質(おそらくACP11結合undecaketideか、先行するACP10結合decaketide)で起こると示唆された。また、芳香環化はPKSからの鎖放出の前にエーテル形成に続いて起こり、dodecaketide鎖が形成されるとすぐに起こるかもしれない。 ΔlasC株は中鎖中間体の誘導体のみを蓄積することから、LasCがP
- lasB (Lasal2_00250, FM173265 82223-83071, +): epoxide hydrolase/cyclase. 3.4 other modification
  PMID 19025863: Analysis of specific mutants in the lasalocid gene cluster: evidence for enzymatic catalysis of a disfavoured polyether ring closure. (Chembiochem. , 2008) PMID 22025396: Insights into lasalocid A ring formation by chemical chain termination in vivo. (Angew Chem Int Ed Engl. , 2011) Curator's comment: GenBank,Uniprotでは、NRRL3382Rと登録されている。 --- [PMID:19025863](2008) S. lasaliensis ATCC31180におけるLasalocid生合成gene clusterの報告。 lasB: epoxide hydrolase homology: NigBI_S.violaceusniger lasB遺伝子より下流で生合成経路に関与すると推測される遺伝子は見つからなかったが、遺伝子欠損実験をする必要有りとの記述あり。 lasBのin-frame deletionを行い、この株でlasalocidが合成されず、iso-lasalocidのみがWT株とほぼ同レベルで独占的に検出されることを確認した。lasalocid合成の損失がlasBの特異的欠失によることを確かめるためにlasB complement実験を実施し、この株はWTに匹敵する量のiso-lasalocidと、WTの約35%のlasalocidを産生することを確認した。 lasC欠損株およびlasB欠損株の結果から、PKSに結合したdieneがLasCによりepoxidisesされ、その後LasBによりlasalocidが合成される経路を提案した。 --- [PMID: 22025396](2011) carba(dethia) N-acetyl cysteamine esters 5a-c(実際に作用するのは加水分解されたactive biosynthetic probes 6a-c)を用いて、lasalocid A PKSから中間体をin vivoで放出させ、その誘導体を分離・解析している。 epoxidase LasCまたはepoxide hydrolase LasBの遺伝子欠失mutant株と、選ばれたACPでの点変異によるmutant株から分離された誘導体の結果から、epoxidationは酵素が結合した基質(おそらくACP11結合undecaketideか、先行するACP10結合decaketide)で起こると示唆された。また、芳香環化はPKSからの鎖放出の前にエーテル形成に続いて起こり、dodecaketide鎖が形成されるとすぐに起こるかもしれない。 Related Reference ACC B6ZK72 NITE Lasal_00210 PmId PMID 18710235: Epoxide hydrolase Lsd19 for polyether formation in the biosynthesis of lasalocid A: direct experimental evidence on polyene-polyepoxide hypothesis in polyethe
- Lasal2_00260 (FM173265 83421-84350, +): putative S12 family peptidase. 5.1 general function
  note: ORF10; beta-lactamase class C and other penicillin binding proteins
  PMID 19025863: Analysis of specific mutants in the lasalocid gene cluster: evidence for enzymatic catalysis of a disfavoured polyether ring closure. (Chembiochem. , 2008) Curator's comment: GenBank,Uniprotでは、NRRL3382Rと登録されている。 S. lasaliensis ATCC31180におけるLasalocid生合成gene clusterの報告。 orf10: Gene fragment homolog: alkaline D-peptidase_Sorangium cellulosum So ce56 本文中にこのORFに関する記載なし。supporting infomation Table S1.に記載されているのみ。 Related Reference ACC B6ZK73 NITE Lasal_00220 PmId PMID 19129623: Identification of a gene cluster of polyether antibiotic lasalocid from Streptomyces lasaliensis. (Biosci Biotechnol Biochem. , 2009) Curator's comment: Streptomyces lasaliensis Putative serine-type D-Ala-D-Ala carboxypeptidase_orf3 GenBank,Uniprotでは、ATCC31180と登録されている。 S. lasaliensis ATCC35851におけるLasalocid生合成gene clusterの報告。 orf3: unknown homolog: Serine-type D-Ala-D-Ala carboxypeptidase_K.radiotolerans SRS30216 orf3の明確な機能は不明であることから、lsd clusterに含まれるlast geneはlsd19だとしている。 ACC P15555 PmId PMID 3830154: Primary structure of the Streptomyces R61 extracellular DD-peptidase. 1. Cloning into Streptomyces lividans and nucleotide sequence of the gene. (Eur J Biochem. , 1987) PMID 3030739: Primary structure of the Streptomyces R61 extracellular DD-peptidase. 2. Amino acid sequence data. (Eur J Biochem. , 1987) PMID 2175384: Transcriptional analysis of the DD-peptidase/penicillin-binding protein-encoding dac gene of Streptomyces R61: use of the promoter and signal sequences in a secretion vector. (Mol Gen
- Lasal2_00270 (FM173265 85167-84406, -): hypothetical protein. 5.4 hypothetical protein
  note: ORF11
  PMID 19025863: Analysis of specific mutants in the lasalocid gene cluster: evidence for enzymatic catalysis of a disfavoured polyether ring closure. (Chembiochem. , 2008) Curator's comment: GenBank,Uniprotでは、NRRL3382Rと登録されている。 S. lasaliensis ATCC31180におけるLasalocid生合成gene clusterの報告。 orf11: lipoprotein homolog: lipoprotein_S.pristinaespiralis ATCC 25486 本文中にこのORFに関する記載なし。supporting infomation Table S1.に記載されているのみ。 株違いS. lasaliensis ATCC35851(GenBank,Uniprotでは、ATCC31180と登録されている)には、相同性を示すORFはない。
- Lasal2_00280 (FM173265 85247-85972, +): hypothetical protein. 5.4 hypothetical protein
  note: ORF12
  PMID 19025863: Analysis of specific mutants in the lasalocid gene cluster: evidence for enzymatic catalysis of a disfavoured polyether ring closure. (Chembiochem. , 2008) Curator's comment: GenBank,Uniprotでは、NRRL3382Rと登録されている。 S. lasaliensis ATCC31180におけるLasalocid生合成gene clusterの報告。 orf12: hypothetical protein homolog: hypothetical protein SGR_3453_S.griseus subsp. griseus NBRC 13350 本文中にこのORFに関する記載なし。supporting infomation Table S1.に記載されているのみ。 Related Reference ACC B5M9M0 NITE Lasal_00240 Curator's comment: GenBank,Uniprotで登録されている論文に、このORFに関する記載なし。 また、そのうちの[PMID:19129623]はS. lasaliensis ATCC35851におけるLasalocid生合成gene clusterの報告だが、GenBank,UniprotではATCC31180と記載されている。
- Lasal2_00290 (Lasal2_00290, FM173265 86265-86050, -): 
- Lasal2_00300 (Lasal2_00300, FM173265 86553-87341, +): 
- Lasal2_00310 (Lasal2_00310, FM173265 88023-87418, -): 
- Lasal2_00320 (Lasal2_00320, FM173265 88177-88923, +): 
- Lasal2_00330 (Lasal2_00330, FM173265 89074-89643, +): 
- Lasal2_00340 (Lasal2_00340, FM173265 89789-90247, +): 
- Lasal2_00350 (Lasal2_00350, FM173265 91271-90282, -): 
- Lasal2_00360 (Lasal2_00360, FM173265 91714-91944, +): 
- Lasal2_00370 (Lasal2_00370, FM173265 92255-92100, -): 
- Lasal2_00380 (Lasal2_00380, FM173265 93482-92919, -): 
- Lasal2_00390 (Lasal2_00390, FM173265 94311-93475, -): 
- Lasal2_00400 (Lasal2_00400, FM173265 94763-95233, +): 
- Lasal2_00410 (Lasal2_00410, FM173265 95386-95733, +): 
- Lasal2_00420 (Lasal2_00420, FM173265 96328-96014, -): 
- Lasal2_00430 (Lasal2_00430, FM173265 97188-96688, -): 
- Lasal2_00440 (Lasal2_00440, FM173265 98020-97517, -): 
- Lasal2_00450 (Lasal2_00450, FM173265 98348-99292, +): 
- Lasal2_00460 (Lasal2_00460, FM173265 100478-99585, -): 
- Lasal2_00470 (Lasal2_00470, FM173265 101038-104343, +): 
- Lasal2_00480 (Lasal2_00480, FM173265 104531-105610, +): 
- Lasal2_00490 (Lasal2_00490, FM173265 105689-107377, +): rbsA; EC 3.6.3.17
- Lasal2_00500 (Lasal2_00500, FM173265 107374-108342, +): 
- Lasal2_00510 (Lasal2_00510, FM173265 108339-109364, +): rbsC
- Lasal2_00520 (Lasal2_00520, FM173265 109429-110445, +): 

PKS Type: TypeI modular
Starter Unit: malonyl-CoA
Chain Length: 12
Sugar Unit: none
Classification: Polyether
Activity: Antibacterial, Ionophore
Composition: A: C34H54O8, Lasalocid2

References
Analysis of specific mutants in the lasalocid gene cluster: evidence for enzymatic catalysis of a disfavoured polyether ring closure. Smith L, Hong H, Spencer JB, Leadlay PF. Chembiochem. 9 (2008) 2967-75, PMID 19025863
Insights into lasalocid A ring formation by chemical chain termination in vivo. Tosin M, Smith L, Leadlay PF. Angew Chem Int Ed Engl. 50 (2011) 11930-3, PMID 22025396